Predicted human protein complexes, hu.MAP 2.0, confidence level 4 of 5 (1 is the highest)

Complex 06787: SCGB1D1, LIFR
Complex 06788: ALDH2, NUTF2, PGM1, ME1
Complex 06790: COLGALT2, COL4A2, DOK1
Complex 06791: ZBTB33, TRIML2, CCDC92, MTM1
Complex 06793: IMPA1, CNDP2, GSTO2, PLBD2, NAPRT, PPA2
Complex 06794: VLDLR, SYT1, SYT2, SYT5
Complex 06799: C16orf87, ARID5B, MIER3
Complex 06802: POMC, TTL
Complex 06808: DCAF11, COPS7B, APPBP2, COPS7A, COPS4, COPS8, COPS6, COPS5, FEM1B, COPS3, CUL4B, COPS2, DCAF4, CUL4A, DDB2, GPS1, RBX1, LRR1
Complex 06809: VSIG2, XPO6, XPO4
Complex 06812: GCNT4, AIFM1, TRNT1, AK2
Complex 06820: GABARAPL1, TBC1D25
Complex 06821: TPD52L1, DHX57, RPS5
Complex 06822: KYAT1, TPPP3, CMPK1, OPA1, NSF
Complex 06823: WDR24, SESN2
Complex 06825: HOMER2, HOMER1, HOMER3, IFT57, EHBP1, SPAG5
Complex 06838: NCKAP1L, CYFIP1, CYFIP2, NCKAP1, WASF1, WASF3, WASF2, AMZ1, ABI1, ABI2, BRK1, NHS
Complex 06839: NANOS2, CNOT7, TOB2, BTG1, PURB, BTG2
Complex 06841: CENATAC, UTP20, PRPF4, SNU13, GPHN
Complex 06842: VPS26C, COMMD8, QSER1, UIMC1
Complex 06846: TARBP2, DICER1, AGO2
Complex 06848: PICALM, CLINT1, AP2S1, AP2A2, AP2B1, EPS15, MAP1A, AP2M1, GTSE1, STON2, BMP2K, AP2A1, DAB2, CLTB, MYO6
Complex 06859: C5orf22, IL6ST, TRPM3, OSM
Complex 06863: DYNLT2B, ABHD17B, ABHD17A, CLMN
Complex 06866: TRIM15, GDPD5, ROBO1, GPD2
Complex 06868: FAM169A, INHBE
Complex 06870: METTL13, UBE2I, SUMO2, USP8, UBA2, SAE1
Complex 06872: ANKLE2, ZSWIM6, FEM1C, CUL7, GLMN
Complex 06874: ZDHHC7, NRN1
Complex 06879: DYRK2, RTN1, RTN2
Complex 06880: RIPPLY1, RIPPLY3, RIPPLY2, TLE2, TLE5, TLE4, TLE1
Complex 06882: ACVRL1, SLC8A1, ACVR1
Complex 06888: TIMM10B, MSI2, AGK
Complex 06890: RAB11FIP3, RAB11FIP4, TNIP2
Complex 06892: GORASP2, UBE2G1, MTERF1, DDAH1, CBR3, PNPO
Complex 06894: ADCK5, BRCA1, ATF3, FOSB, JUNB
Complex 06895: GPATCH8, ZC3H18, CLASRP, ZC3H14, LUC7L2, SRRM2, SNIP1, CCDC9, CWC22, RNPS1, ACIN1, SAP18, PNN
Complex 06900: MYZAP, GPN1
Complex 06903: FKBP14, VNN2
Complex 06908: NUBP1, QPCT